Polyketide sugar unit biosynthesis (SABIO-RK pathway)
Class: Metabolism of Terpenoids and Polyketides

1. dTDP-4-amino-4,6-dideoxy-D-glucose + 2-Oxoglutarate <-> L-Glutamate + dTDP-4-dehydro-6-deoxy-D-glucose
   dTDP-4-amino-4,6-dideoxy-D-glucose transaminase (EC 2.6.1.33): Escherichia coli vioA (Q9XCW4); Shigella dysenteriae vioA (Q6U1I3)
   cofactors: Pyridoxal phosphate
2. NADP+ + dTDP-L-rhamnose <-> H+ + NADPH + dTDP-4-dehydro-beta-L-rhamnose
   dTDP-4-dehydrorhamnose reductase (EC 1.1.1.133): Aneurinibacillus thermoaerophilus rmlD (Q93F84); Salmonella typhimurium rfbD (P26392)
3. 2 S-Adenosyl-L-methionine + dTDP-3-amino-3,4,6-trideoxy-alpha-D-glucose <-> 2 S-Adenosyl-L-homocysteine + dTDP-3-dimethylamino-3,4,6-trideoxy-D-glucose
4. 2 S-Adenosyl-L-methionine + dTDP-3-amino-3,4,6-trideoxy-D-glucose <-> 2 S-Adenosyl-L-homocysteine + dTDP-D-desosamine
5. S-Adenosyl-L-methionine + dTDP-4-oxo-2,6-dideoxy-L-mannose <-> H+ + S-Adenosyl-L-homocysteine + dTDP-3-methyl-4-oxo-2,6-dideoxy-L-glucose
6. 2 S-Adenosyl-L-methionine + dTDP-3-amino-3,6-dideoxy-D-glucose <-> 2 H+ + 2 S-Adenosyl-L-homocysteine + dTDP-D-mycaminose
7. S-Adenosyl-L-methionine + dTDP-L-olivose <-> H+ + S-Adenosyl-L-homocysteine + dTDP-L-oleandrose
8. D-Glucose 1-phosphate + dTTP <-> Diphosphate + dTDPglucose
   UTP---glucose-1-phosphate uridylyltransferase (EC 2.7.7.9): Escherichia coli
9. alpha-D-Glucose 1-phosphate + dTTP <-> Diphosphate + dTDP-D-glucose
   glucose-1-phosphate thymidylyltransferase (EC 2.7.7.24): Aneurinibacillus thermoaerophilus rmlA (Q9AGY4); Salmonella typhimurium rmlA (P26393)
   cofactors: Mg2+
10. NADP+ + dTDP-6-deoxy-L-talose <-> H+ + NADPH + dTDP-4-dehydro-beta-L-rhamnose
11. NADP+ + dTDP-D-fucose <-> H+ + NADPH + 4,6-Dideoxy-4-oxo-dTDP-D-glucose
12. L-Glutamate + 3,6-Dideoxy-3-oxo-dTDP-D-glucose <-> 2-Oxoglutarate + dTDP-3-amino-3,6-dideoxy-D-glucose
13. L-Glutamate + dTDP-3-oxo-4,6-dideoxy-D-glucose <-> dTDP-3-amino-3,4,6-trideoxy-D-glucose + 2-Oxoglutarate
14. dTDP-4-dehydro-6-deoxy-D-glucose <-> dTDP-4-dehydro-beta-L-rhamnose
   dTDP-4-dehydrorhamnose 3,5-epimerase (EC 5.1.3.13): Amycolatopsis orientalis; Aneurinibacillus thermoaerophilus rmlC (Q93F86); Salmonella typhimurium rfbC (P26394); Streptococcus entericus; Streptococcus suis rmlC (Q8GIQ0)
15. dTDP-4-dehydro-6-deoxy-D-glucose <-> dTDP-3-oxo-6-deoxy-D-glucose
16. dTDP-4-dehydro-beta-L-rhamnose <-> dTDP-4-oxo-2,6-dideoxy-L-mannose
17. H+ + NADPH + dTDP-3-methyl-4-oxo-2,6-dideoxy-L-glucose <-> NADP+ + dTDP-L-mycarose
18. dTDPglucose <-> H2O + dTDP-4-dehydro-6-deoxy-D-glucose
   dTDP-glucose 4,6-dehydratase (EC 4.2.1.46): Saccharopolyspora erythraea; Salmonella typhimurium rfbB (P26391)
   cofactors: NAD+
19. dTDPglucose <-> H2O + 4,6-Dideoxy-4-oxo-dTDP-D-glucose
20. dTDP-D-glucose <-> H2O + 4,6-Dideoxy-4-oxo-dTDP-D-glucose
21. dTDP-D-glucose <-> H2O + dTDP-4-dehydro-6-deoxy-D-glucose
   dTDP-glucose 4,6-dehydratase (EC 4.2.1.46): Aneurinibacillus thermoaerophilus rmlB (Q93F85); Escherichia coli rfbB (P55293)
22. 4,6-Dideoxy-4-oxo-dTDP-D-glucose <-> dTDP-4-oxo-6-deoxy-D-allose
23. 4,6-Dideoxy-4-oxo-dTDP-D-glucose <-> dTDP-4-dehydro-beta-L-rhamnose
24. 4,6-Dideoxy-4-oxo-dTDP-D-glucose <-> 3,6-Dideoxy-3-oxo-dTDP-D-glucose
25. 4,6-Dideoxy-4-oxo-dTDP-D-glucose <-> H2O + dTDP 1-ester with (6R)-5,6-dihydro-4-hydroxy-6-methyl-5-oxo-2H-pyran
26. H+ + NADPH + dTDP-4-oxo-2,6-dideoxy-L-mannose <-> NADP+ + dTDP-L-olivose
27. dTDP-4-oxo-6-deoxy-D-allose <-> dTDP-6-deoxy-D-allose
28. 3,6-Dideoxy-3-oxo-dTDP-D-glucose <-> dTDP-3-oxo-4,6-dideoxy-D-glucose
29. H+ + NADPH + dTDP 1-ester with (6R)-5,6-dihydro-4-hydroxy-6-methyl-5-oxo-2H-pyran <-> NADP+ + dTDP-4-oxo-2,6-dideoxy-D-allose
30. H+ + NADPH + dTDP 1-ester with (6R)-5,6-dihydro-4-hydroxy-6-methyl-5-oxo-2H-pyran <-> NADP+ + dTDP-4-oxo-2,6-dideoxy-D-glucose
31. dTDP 1-ester with (6R)-5,6-dihydro-4-hydroxy-6-methyl-5-oxo-2H-pyran <-> dTDP 1-ester with (6S)-5,6-dihydro-4-hydroxy-6-methyl-5-oxo-2H-pyran
32. dTDP 1-ester with (6R)-5,6-dihydro-4-hydroxy-6-methyl-5-oxo-2H-pyran <-> Maltol
33. dTDP-4-oxo-2,6-dideoxy-D-allose <-> dTDP-4-oxo-2,6-dideoxy-L-mannose
34. H+ + NADPH + dTDP-4-oxo-2,6-dideoxy-D-glucose <-> NADP+ + dTDP-L-olivose
35. dTDP-4-oxo-2,6-dideoxy-D-glucose <-> dTDP-D-olivose
36. dTDP 1-ester with (6S)-5,6-dihydro-4-hydroxy-6-methyl-5-oxo-2H-pyran <-> dTDP 1-ester with 2,6-dideoxy-L-erythro-hexopyranos-3-ulose
37. dTDP 1-ester with 2,6-dideoxy-L-erythro-hexopyranos-3-ulose <-> dTDP-L-megosamine